Diagram summarising a critical role of ZEB1-tPA axis regulated by EGFR–RAS–ERK pathway in the development of lung fibrosis (details provided in Discussion)
Paracrine signalling during ZEB1-mediated epithelial–mesenchymal transition augments local myofibroblast differentiation in lung fibrosis. Liudi Yao, et al. Cell Death Differ. 2019 May;26(5):943-957. PMC6252080, F8
